Organism: Arabidopsis thaliana
Source: ATRM (Arabidopsis Transcriptional Regulatory Map)

Repressed targets (1):
- TT8 (AT4G09820), basic helix-loop-helix (bHLH) DNA-binding superfamily protein: PMID 19933203

Regulon: LBD38 regulon
Regulator gene: AT3G49940, LOB domain-containing protein 38
